Reaction: diphosphate (MNXM11) + P(1),P(3)-bis(5'-adenosyl) triphosphate (MNXM3683) = H(+) (MNXM1) + ATP (MNXM3) + ADP (MNXM40333)
Mass and charge balanced.
Compounds:
- diphosphate (MNXM11; chebi:33019), HO7P2, charge -3, SMILES [H]OP(=O)([O-])OP(=O)([O-])[O-]
- P(1),P(3)-bis(5'-adenosyl) triphosphate (MNXM3683; chebi:58529), C20H24N10O16P3, charge -3, SMILES NC1=C2N=CN([C@@H]3O[C@H](COP(=O)([O-])OP(=O)([O-])OP(=O)([O-])OC[C@H]4O[C@@H](N5C=NC6=C(N)N=CN=C65)[C@H](O)[C@@H]4O)[C@@H](O)[C@H]3O)C2=NC=N1
- H(+) (MNXM1; mnx:PROTON), H, charge 1, SMILES [H+]
- ATP (MNXM3; chebi:30616), C10H12N5O13P3, charge -4, SMILES NC1=NC=NC2=C1N=CN2[C@@H]1O[C@H](COP(=O)([O-])OP(=O)([O-])OP(=O)([O-])[O-])[C@@H](O)[C@H]1O
- ADP (MNXM40333; chebi:456216), C10H12N5O10P2, charge -3, SMILES NC1=NC=NC2=C1N=CN2[C@@H]1O[C@H](COP(=O)([O-])OP(=O)([O-])[O-])[C@@H](O)[C@H]1O

The same reaction in each source database:
- MetaCyc: H+ + ATP + ADP => P1,P3-bis(5'-adenosyl) triphosphate + diphosphate
- ModelSEED: ATP + ADP = PPi + H+ + ApppA

Names: RXN0-5209.c
EC numbers: 2.7.7; 2.7.7.-
Source identifiers: MetaCyc RXN0-5209, ModelSEED rxn26142
MetaNetX MNXR123220
